glycerol-1-phosphate dehydrogenase [NAD(P)+]
KEGG ortholog K00096
Symbol: araM, egsA
EC: 1.1.1.261

[Reactions catalysed]
- sn-Glycerol 1-phosphate + NAD+ <=> Glycerone phosphate + NADH + H+ (R05679)
- sn-Glycerol 1-phosphate + NADP+ <=> Glycerone phosphate + NADPH + H+ (R05680)

[Pathways]
- Glycerophospholipid metabolism (map00564)
- Biosynthesis of secondary metabolites (map01110)

[Functional classification]
- Enzymes > 1. Oxidoreductases > 1.1  Acting on the CH-OH group of donors > 1.1.1  With NAD+ or NADP+ as acceptor > 1.1.1.261  sn-glycerol-1-phosphate dehydrogenase

[Genes in model organisms]
- Bacillus subtilis subsp. subtilis 168: araM

[Cross-references]
- COG: COG0371
- GO: 0050492

[References]
- Guldan H et al. Identification and characterization of a bacterial glycerol-1-phosphate dehydrogenase: Ni(2+)-dependent AraM from Bacillus subtilis. Biochemistry 47:7376-84 (2008) doi:10.1021/bi8005779
- Koga Y et al. Did archaeal and bacterial cells arise independently from noncellular precursors? A hypothesis stating that the advent of membrane phospholipid with enantiomeric glycerophosphate backbones caused the separation of the two lines of descent. J Mol Evol 46:54-63 (1998) PMID:9419225
